Reaction: Extracellular lipopolysaccharide group O:52 with a very long O antigen polysaccharide + undecaprenyl diphosphate = Periplasmic O antigen group O:52 polysaccharide with a very long chain length (100 repeat units) + Core oligosaccharide lipid A
Not balanced or not checked.
Compounds:
- Extracellular lipopolysaccharide group O:52 with a very long O antigen polysaccharide (MNXM1092158; biggM:LPS52_VL)
- undecaprenyl diphosphate (MNXM1364680; chebi:53042), C55H92O7P2, charge 0, SMILES CC(C)=CCCC(C)=CCCC(C)=CCCC(C)=CCCC(C)=CCCC(C)=CCCC(C)=CCCC(C)=CCCC(C)=CCCC(C)=CCCC(C)=CCOP(=O)(O)OP(=O)(O)O
- Periplasmic O antigen group O:52 polysaccharide with a very long chain length (100 repeat units) (MNXM1092366; biggM:OA52_VL)
- Core oligosaccharide lipid A (MNXM47647; biggM:colipa), C176H307N2O100P4, charge -7, SMILES CCCCCCCCCCCCCC(=O)OC(CCCCCCCCCCC)CC(=O)OC1C(NC(=O)CC(CCCCCCCCCCC)OC(=O)CCCCCCCCCCC)C(OCC2OC(OP(=O)([O-])O)C(NC(=O)CC(O)CCCCCCCCCCC)C(OC(=O)CC(O)CCCCCCCCCCC)C2O)OC(COC2(C(=O)[O-])CC(OC3(C(=O)[O-])CC(OC4(C(=O)[O-])CC(O)C(O)C(C(O)CO)O4)C(OC4OC(C)C(O)C(O)C4O)C(C(O)CO)O3)C(OC3OC(C(O)CO)C(OP(=O)([O-])O)C(OC4OC(C(O)COC5OC(C(O)CO)C(O)C(O)C5O)C(OP(=O)([O-])O)C(OC5OC(COC6OC(CO)C(O)C(O)C6O)C(O)C(OC6OC(CO)C(O)C(O)C6OC6OC(COC7OC(C(O)CO)C(O)C(O)C7O)C(O)C(O)C6O)C5O)C4O)C3O)C(C(O)CO)O2)C1OP(=O)([O-])O

The same reaction in each source database:
- BiGG: H+ + Undecaprenyl diphosphate + Extracellular lipopolysaccharide group O:52 with a very long O antigen polysaccharide = Core oligosaccharide lipid A + Periplasmic O antigen group O:52 polysaccharide with a very long chain length (100 repeat units)

Names: Very long O-antigen consisting of 100 repeat units group O:52 to lipopolysaccharide ligase

Source identifiers: BiGG OA52LVL
MetaNetX MNXR160014
